PD 144795
organism not stated, Comparative Toxicogenomics Database, MeSH C095579

Interactions in context:
- PD 144795 results in decreased activity of [PPP3CA protein binds to PPP3R1 protein] (PMID 19880376)
